Organism: Mus musculus

Ligands in cell-cell communication lists:
- Wnt8b (Protein Wnt-8b): listed by Yuzwa 2016

Receptor: FZD3A